# Cxcl12
Organism: Mus musculus
Protein name: Stromal cell-derived factor 1

Receptors in cell-cell communication lists:
- Ackr3 (Atypical chemokine receptor 3): listed by Baccin 2020, Cain 2020, CellChatDB v2, CellTalkDB, ConnectomeDB2025, Ding 2016, LIANA mouse consensus, NicheNet v1, OmniPath ligrecextra, Skelly 2018; CXCL signalling; secreted signaling; KEGG: mmu04060; stimulation; Chemokine; secreted ligand; curators' verdict: incorrect; PMID 16940167, 22689506, 17804806, 16107333, 20956518, 24218476, 23396314, 35857509, 22633458, 20161793
- Cxcr4 (C-X-C chemokine receptor type 4): listed by Baccin 2020, Cain 2020, CellChatDB v2, CellTalkDB, ConnectomeDB2025, Ding 2016, LIANA mouse consensus, NicheNet v1, Skelly 2018, Yuzwa 2016; CXCL signalling; secreted signaling; KEGG: mmu04060; Chemokine; secreted ligand; curators' verdict: correct; PMID 19380869, 10699158, 24218476, 10233851, 12714578, 22370717, 23469143, 8752280, 8752281, 9551924, 9712844
- Cxcr3 (C-X-C chemokine receptor type 3): listed by Baccin 2020, Cain 2020, ConnectomeDB2025, Ding 2016, LIANA mouse consensus, NicheNet v1, OmniPath ligrecextra, Skelly 2018; inferred from the human pair; stimulation; Chemokine; secreted ligand; curators' verdict: incorrect; PMID 9660793
- Cd4 (T-cell surface glycoprotein CD4): listed by Baccin 2020, Cain 2020, ConnectomeDB2025, LIANA mouse consensus, NicheNet v1, OmniPath ligrecextra, Skelly 2018; inferred from the human pair; predicted; Chemokine; secreted ligand; curators' verdict: incorrect; PMID 10600606
- Itgb1 (Integrin beta-1): listed by Cain 2020, CellTalkDB, ConnectomeDB2025, LIANA mouse consensus, OmniPath ligrecextra, Skelly 2018; inferred from the human pair; PMID 29301984, 18448868
- Sdc4 (Syndecan-4): listed by Baccin 2020, Cain 2020, LIANA mouse consensus, OmniPath ligrecextra, Skelly 2018; Chemokine; secreted ligand; curators' verdict: correct; PMID 32196115, 19695308
- Ccr4 (C-C chemokine receptor type 4): listed by LIANA mouse consensus, NicheNet v1, OmniPath ligrecextra, Skelly 2018; predicted; stimulation; PMID 32196115
- Dpp4 (Dipeptidyl peptidase 4): listed by CellTalkDB, Ding 2016, LIANA mouse consensus, Yuzwa 2016; PMID 30759373
- Adra2a (Alpha-2A adrenergic receptor): listed by LIANA mouse consensus, NicheNet v1, OmniPath ligrecextra; predicted; PMID 32196115
- Gpr17 (Uracil nucleotide/cysteinyl leukotriene receptor): listed by CellTalkDB, ConnectomeDB2025, NicheNet v1; inferred from the human pair; predicted; PMID 26971834
- Itga4 (Integrin alpha-4): listed by CellTalkDB, ConnectomeDB2025, LIANA mouse consensus; inferred from the human pair; PMID 29301984
- Itga5 (Integrin alpha-5): listed by CellTalkDB, ConnectomeDB2025, LIANA mouse consensus; inferred from the human pair; PMID 29301984
- Itgav (Integrin alpha-V): listed by CellTalkDB, ConnectomeDB2025, LIANA mouse consensus; inferred from the human pair; PMID 29301984
- Itgb3 (Integrin beta-3): listed by CellTalkDB, ConnectomeDB2025, LIANA mouse consensus; inferred from the human pair; PMID 29301984
- Mtnr1a (Melatonin receptor type 1A): listed by LIANA mouse consensus, NicheNet v1, OmniPath ligrecextra; predicted; PMID 32196115
- Avpr1a (Vasopressin V1a receptor): listed by CellTalkDB, LIANA mouse consensus; PMID 29386406
- Cnot6 (CCR4-NOT transcription complex subunit 6): listed by Cain 2020, Yuzwa 2016
- Grm7 (Metabotropic glutamate receptor 7): listed by LIANA mouse consensus, NicheNet v1; predicted
- Oprd1 (Delta-type opioid receptor): listed by CellTalkDB, NicheNet v1; predicted; PMID 17049756
- Oprm1 (Mu-type opioid receptor): listed by CellTalkDB, NicheNet v1; predicted; PMID 17049756
- A0A0R4J0N8: listed by OmniPath ligrecextra; stimulation; PMID 9551924, 10233851, 8752280, 25495026, 30476826, 16626895, 21757744, 8752281, 22633458, 9712844, 16725153, 11859124, 12714578, 10699158, 28325822, 18448868, 18799424, 18648536, 21465240, 19837984, 24023874
- Ackr1 (Atypical chemokine receptor 1): listed by ConnectomeDB2025; inferred from the human pair; PMID 34404752
- Ackr2 (Atypical chemokine receptor 2): listed by Yuzwa 2016
- Adora1 (Adenosine receptor A1): listed by NicheNet v1; predicted
- Adora3 (Adenosine receptor A3): listed by NicheNet v1; predicted
- Adra2b (Alpha-2B adrenergic receptor): listed by NicheNet v1; predicted
- Adra2c (Alpha-2C adrenergic receptor): listed by NicheNet v1; predicted
- Agtr1a (Type-1 angiotensin II receptor A): listed by CellTalkDB; PMID 25775528
- Agtr2 (Type-2 angiotensin II receptor): listed by NicheNet v1; predicted
- Aplnr (Apelin receptor): listed by NicheNet v1; predicted
- Bdkrb1 (B1 bradykinin receptor): listed by NicheNet v1; predicted
- Bdkrb2 (B2 bradykinin receptor): listed by NicheNet v1; predicted
- C3ar1 (C3a anaphylatoxin chemotactic receptor): listed by NicheNet v1; predicted
- C5ar1 (C5a anaphylatoxin chemotactic receptor 1): listed by NicheNet v1; predicted
- Casr (Extracellular calcium-sensing receptor): listed by NicheNet v1; predicted
- Ccr1 (C-C chemokine receptor type 1): listed by NicheNet v1; predicted
- Ccr10 (C-C chemokine receptor type 10): listed by NicheNet v1; predicted
- Ccr2 (C-C chemokine receptor type 2): listed by NicheNet v1; predicted
- Ccr3 (Probable C-C chemokine receptor type 3): listed by NicheNet v1; predicted
- Ccr5 (C-C chemokine receptor type 5): listed by NicheNet v1; predicted
- Ccr6 (C-C chemokine receptor type 6): listed by NicheNet v1; predicted
- Ccr7 (C-C chemokine receptor type 7): listed by NicheNet v1; predicted
- Ccr8 (C-C chemokine receptor type 8): listed by NicheNet v1; predicted
- Ccr9 (C-C chemokine receptor type 9): listed by NicheNet v1; predicted
- Chrm2 (Muscarinic acetylcholine receptor M2): listed by NicheNet v1; predicted
- Chrm4 (Muscarinic acetylcholine receptor M4): listed by NicheNet v1; predicted
- Cmklr1 (Chemerin-like receptor 1): listed by CellTalkDB; PMID 23469143
- Cnr1 (Cannabinoid receptor 1): listed by NicheNet v1; predicted
- Cnr2 (Cannabinoid receptor 2): listed by NicheNet v1; predicted
- Cxcr1 (C-X-C chemokine receptor type 1): listed by NicheNet v1; predicted
- Cxcr2 (C-X-C chemokine receptor type 2): listed by NicheNet v1; predicted
- Cxcr5 (C-X-C chemokine receptor type 5): listed by NicheNet v1; predicted
- Cxcr6 (C-X-C chemokine receptor type 6): listed by NicheNet v1; predicted
- Cxcr7: listed by Baccin 2020; Chemokine; secreted ligand; curators' verdict: correct; PMID 16107333
- Dpp8 (Dipeptidyl peptidase 8): listed by Ding 2016
- Drd2 (Dopamine receptor D2): listed by NicheNet v1; predicted
- Drd3 (Dopamine receptor D3): listed by NicheNet v1; predicted
- Drd4 (Dopamine receptor D4): listed by NicheNet v1; predicted
- Esr1 (Estrogen receptor): listed by NicheNet v1; predicted
- Fpr1 (N-formyl peptide receptor 1): listed by NicheNet v1; predicted
- Fpr2 (Formyl peptide receptor 2): listed by NicheNet v1; predicted
- G5E8D5: listed by OmniPath ligrecextra; PMID 32196115
- Gabbr1 (Gamma-aminobutyric acid type B receptor subunit 1): listed by NicheNet v1; predicted
- Gabbr2 (Gamma-aminobutyric acid type B receptor subunit 2): listed by NicheNet v1; predicted
- Galr1 (Galanin receptor type 1): listed by NicheNet v1; predicted
- Galr2 (Galanin receptor type 2): listed by NicheNet v1; predicted
- Galr3 (Galanin receptor type 3): listed by NicheNet v1; predicted
- Gper1 (G protein-coupled estrogen receptor 1): listed by NicheNet v1; predicted
- Gpr18 (N-arachidonyl glycine receptor): listed by NicheNet v1; predicted
- Gpr182: listed by ConnectomeDB2025; PMID 33875597
- Gpr55 (G protein-coupled receptor 55): listed by NicheNet v1; predicted
- Grm2 (Metabotropic glutamate receptor 2): listed by NicheNet v1; predicted
- Grm3 (Metabotropic glutamate receptor 3): listed by NicheNet v1; predicted
- Grm4 (Metabotropic glutamate receptor 4): listed by NicheNet v1; predicted
- Grm6 (Metabotropic glutamate receptor 6): listed by NicheNet v1; predicted
- Grm8 (Metabotropic glutamate receptor 8): listed by NicheNet v1; predicted
- Hcar1 (Hydroxycarboxylic acid receptor 1): listed by NicheNet v1; predicted
- Hcar2 (Hydroxycarboxylic acid receptor 2): listed by NicheNet v1; predicted
- Hrh3 (Histamine H3 receptor): listed by NicheNet v1; predicted
- Hrh4 (Histamine H4 receptor): listed by NicheNet v1; predicted
- Htr1a (5-hydroxytryptamine receptor 1A): listed by NicheNet v1; predicted
- Htr1b (5-hydroxytryptamine receptor 1B): listed by NicheNet v1; predicted
- Htr1d (5-hydroxytryptamine receptor 1D): listed by NicheNet v1; predicted
- Htr1f (5-hydroxytryptamine receptor 1F): listed by NicheNet v1; predicted
- Htr5a (5-hydroxytryptamine receptor 5A): listed by NicheNet v1; predicted
- Lpar1 (Lysophosphatidic acid receptor 1): listed by NicheNet v1; predicted
- Lpar2 (Lysophosphatidic acid receptor 2): listed by NicheNet v1; predicted
- Lpar3 (Lysophosphatidic acid receptor 3): listed by NicheNet v1; predicted
- Lpar5 (Lysophosphatidic acid receptor 5): listed by NicheNet v1; predicted
- Mchr1 (Melanin-concentrating hormone receptor 1): listed by NicheNet v1; predicted
- Mtnr1b (Melatonin receptor type 1B): listed by NicheNet v1; predicted
- Nmur1 (Neuromedin-U receptor 1): listed by NicheNet v1; predicted
- Nmur2 (Neuromedin-U receptor 2): listed by NicheNet v1; predicted
- Npbwr1 (Neuropeptides B/W receptor type 1): listed by NicheNet v1; predicted
- Npy1r (Neuropeptide Y receptor type 1): listed by NicheNet v1; predicted
- Npy2r (Neuropeptide Y receptor type 2): listed by NicheNet v1; predicted
- Npy4r (Neuropeptide Y receptor type 4): listed by NicheNet v1; predicted
- Npy5r (Neuropeptide Y receptor type 5): listed by NicheNet v1; predicted
- Oprk1 (Kappa-type opioid receptor): listed by NicheNet v1; predicted
- Oprl1 (Nociceptin receptor): listed by NicheNet v1; predicted
- Oxgr1 (2-oxoglutarate receptor 1): listed by NicheNet v1; predicted
- P2ry12 (P2Y purinoceptor 12): listed by NicheNet v1; predicted
- P2ry13 (P2Y purinoceptor 13): listed by NicheNet v1; predicted
- P2ry14 (P2Y purinoceptor 14): listed by NicheNet v1; predicted
- P2ry4 (P2Y purinoceptor 4): listed by NicheNet v1; predicted
- Ptgdr2 (Prostaglandin D2 receptor 2): listed by NicheNet v1; predicted
- Ptger3 (Prostaglandin E2 receptor EP3 subtype): listed by NicheNet v1; predicted
- Rxfp3 (Relaxin-3 receptor 1): listed by NicheNet v1; predicted
- Rxfp4 (Relaxin-3 receptor 2): listed by NicheNet v1; predicted
- S1pr1 (Sphingosine 1-phosphate receptor 1): listed by NicheNet v1; predicted
- S1pr2 (Sphingosine 1-phosphate receptor 2): listed by NicheNet v1; predicted
- S1pr3 (Sphingosine 1-phosphate receptor 3): listed by NicheNet v1; predicted
- S1pr4 (Sphingosine 1-phosphate receptor 4): listed by NicheNet v1; predicted
- S1pr5 (Sphingosine 1-phosphate receptor 5): listed by NicheNet v1; predicted
- Sstr1 (Somatostatin receptor type 1): listed by NicheNet v1; predicted
- Sstr2 (Somatostatin receptor type 2): listed by NicheNet v1; predicted
- Sstr3 (Somatostatin receptor type 3): listed by NicheNet v1; predicted
- Sstr4 (Somatostatin receptor type 4): listed by NicheNet v1; predicted
- Sstr5 (Somatostatin receptor type 5): listed by NicheNet v1; predicted
- Sucnr1 (Succinate receptor 1): listed by NicheNet v1; predicted
- Tas2r108: listed by NicheNet v1; predicted
- Tas2r114 (Taste receptor type 2 member 114): listed by NicheNet v1; predicted
- Tas2r118: listed by NicheNet v1; predicted
- Tas2r119 (Taste receptor type 2 member 119): listed by NicheNet v1; predicted
- Tas2r120 (Taste receptor type 2 member 120): listed by NicheNet v1; predicted
- Tas2r121: listed by NicheNet v1; predicted
- Tas2r126: listed by NicheNet v1; predicted
- Tas2r130: listed by NicheNet v1; predicted
- Tas2r135 (Taste receptor type 2 member 135): listed by NicheNet v1; predicted
- Tas2r136 (Taste receptor type 2 member 136): listed by NicheNet v1; predicted
- Tas2r137: listed by NicheNet v1; predicted
- Tas2r138: listed by NicheNet v1; predicted
- Tas2r139: listed by NicheNet v1; predicted
- Tas2r140 (Taste receptor type 2 member 140): listed by NicheNet v1; predicted
- Tas2r144: listed by NicheNet v1; predicted